Pathway figure: The pathway of PUFA synthesis in C
Paper: Genetic dissection of polyunsaturated fatty acid synthesis in Caenorhabditis elegans. Jennifer L. Watts, et al. Proc Natl Acad Sci U S A. 2002 Apr 30;99(9):5854-5859. PMC122866, F4
Candidate Homo sapiens genes, from OCR of the figure and alias matching: FAT3, FAT1, FAT2, FAT4

Caption: The pathway of PUFA synthesis in C. elegans. Horizontal or slanted arrows represent fatty acid desaturation. Vertical arrows represent fatty acid elongation. For the desaturation steps, the desaturase activity is noted above the arrow, and the C. elegans gene encoding this enzymatic activity is listed below the arrow.
